cadmium acetate
Gallus gallus, Comparative Toxicogenomics Database, MeSH C028031

Cadmium acetate results in decreased expression of mRNA:
- PTCH1, SHH, SMO (PMID 23124188)
- KDR, VEGFA (PMID 26367766)

Cadmium acetate results in decreased expression of protein:
- PTCH1, SHH, SMO (PMID 23124188)
- VEGFA (PMID 26367766)

Cadmium acetate affects the expression of mRNA:
- CAT, SOD2 (PMID 21069346)

Effects on cell and tissue processes:
- cadmium acetate results in decreased branching involved in blood vessel morphogenesis, in Embryo, Nonmammalian, Extraembryonic Membranes (PMID 26367766)
